Type: protein
Organism: Homo sapiens

Targets:
[this protein] up-regulates the activity of NOTCH (protein family) by binding. PMID 16140393
[this protein] up-regulates the activity of NOTCH1 by binding. PMID 16140393
[this protein] up-regulates the activity of PP2B (protein family) by binding. PMID 16140393

Regulator: DLL3
Identifier: Q9NYJ7
Protein name: Delta-like protein 3